Automatic matches of the figure's words to Homo sapiens gene names (unchecked): TERT, RAN, MCM2, TINF2, RPA2, MLH1, ATM, RBBP8, RAD17, ABL1, BLM, UPF1, MSH2, GMNN, CDC6, SMC1A, PARP1, RAD50, MCM3, ATR, RPA1, RAD51, BRCA2, POLH, NF2, BRCA1, DBF4, VCP, ARC, REV3L, CDKN2A, XRCC2, XRCC4, XRCC6, XRCC3, UBE2N, EXO1, LIG4, BRCC3, DNMT1, APEX1, ERCC3, GTF2H1, GTF2H4, RAD23A, MNAT1, MSH6, PMS1, RAD1, RFC1, BCL6, RAD54B, POLB, POLG, UBE2B, UBE2V2, TDG, CYCS, SET, FAU, NTHL1, APC, MPO
Automatic matches of the figure's words to Mus musculus gene names (unchecked): Tert, Ran, Mcm2, Tinf2, Rpa2, Mlh1, Atm, Rbbp8, Rad17, Abl1, Blm, Upf1, Msh2, Gmnn, Cdc6, Smc1a, Parp1, Rad50, Mcm3, Atr, Rpa1, Rad51, Brca2, Polh, Nf2, Brca1, Dbf4, Vcp, Arc, baf, Rev3l, Cdkn2a, Xrcc4, Xrcc6, Xrcc3, Ube2n, Exo1, Lig4, Brcc3, Dnmt1, Apex1, Ercc3, Gtf2h1, Gtf2h4, Rad23a, Mnat1, Msh6, Pms1, Rad1, Rfc1, Bcl6, Rad54b, Polb, Polg, Ube2b, Ube2v2, Tdg, Cycs, Set, Fau, Nthl1, Apc, Mpo

Caption: Cooperation of the genes in the DNA repair cluster. (A) The matrix shows 51 out of 117 genes in the DNA repair cluster, which belong (marked in red) to eleven known pathways involved in DNA repair (columns; listed on the top). First eight of those pathways are strongly enriched in the cluster (identified using SPIKE []). Three other patways (reviewed by Wood et al. []) overlap with the cluster, but not significantly (p-values are listed on the bottom). Abbreviations: ATM, ATM pathway; IC, repair of interstrand crosslinks; DSB, repair of double strand breaks; BER, base excision repair; NER, nucleotide excision repair; MR, mismatch repair; G1-S, G1-S pathway; p53, p53 pathway; HR, homologous recombination; PD, polymerase; RAD6, RAD6 pathway. Such strong enrichment in canonical pathways confirms the biological relevance of the deregulated genes in the DNA repair cluster. (B) To identify interconnections between the remaining 66 genes in the cluster, we searched for pathways of length at most one connecting each pair of those genes in a protein-protein and protein-DNA interaction network (using SPIKE and Ingenuity). The resulting graph connects 33 genes (remaining 33 are isolated and not displayed) and represents the complexes to which the genes belong. Some of the complexes are involved in a common process: DNA replication, apoptosis, cell cycle, or telomere maintenance. The network explains connectivity within the DNA repair cluster that goes beyond the canonical pathways.
Paper: Deregulation upon DNA damage revealed by joint analysis of context-specific perturbation data. Ewa Szczurek, et al. BMC Bioinformatics. 2011;12:249-249. PMC3236061, F5
Pathway figure: Cooperation of the genes in the DNA repair cluster
